Pathway: L-histidine degradation into L-glutamate
Organism: Saccharopolyspora erythraea (strain ATCC 11635 / DSM 40517 / JCM 4748 / NBRC 13426 / NCIMB 8594 / NRRL 2338)

Class: Amino-acid degradation

Sub-pathway: N-formimidoyl-L-glutamate from L-histidine
Step 2 of 3: Urocanate hydratase, gene hutU (SACE_6406), UniProt A4FNF1, EC 4.2.1.49
  4-imidazolone-5-propanoate = trans-urocanate + H2O [RHEA:13101]
  Cofactors: NAD(+)
  Location: Cytoplasm
  Evidence for the pathway: by sequence model
Step 3 of 3: Imidazolonepropionase, gene hutI (SACE_6403), UniProt A4FNE8, EC 3.5.2.7
  4-imidazolone-5-propanoate + H2O = N-formimidoyl-L-glutamate [RHEA:23660]
  Cofactors: Zn(2+), Fe(3+)
  Location: Cytoplasm
  Evidence for the pathway: by sequence model
